F33D4.4, Protein F33D4.4 (Caenorhabditis elegans)
=================================================

Lipid-related gene in the LIPID MAPS Proteome Database (LMP007987). Gene ID 177548. UniProt O44186.

Synonyms: CELE_F33D4.4
Alternate names: Protein F33D4.4
EC Number: 1.14.-.-
Function: Acts as a sphingolipid delta(4)-desaturase. {ECO:0000250}.
Pathway: Lipid metabolism; sphingolipid metabolism.
Similarity: Belongs to the fatty acid desaturase family. DEGS subfamily. {ECO:0000305}.
Subcellular Location: Membrane {ECO:0000305}; Multi-pass membrane protein {ECO:0000305}.
KEGG pathways: Metabolic pathways; Sphingolipid metabolism
Reactome pathways: Sphingolipid de novo biosynthesis; Sphingolipid metabolism
GO function: oxidoreductase activity, acting on paired donors, with incorporation or reduction of molecular oxygen (IEA)
GO process: sphingolipid biosynthetic process (IEA)
GO component: integral component of membrane (IEA)
Domains: Fatty acid desaturase, type 1; Sphingolipid delta4-desaturase; Sphingolipid delta4-desaturase, N-terminal